sedoheptulose 7-phosphate
Danio rerio, Comparative Toxicogenomics Database, MeSH C020495

Effects on cell and tissue processes:
- [[Polypropylenes results in increased abundance of Microplastics] which affects metabolic process] which results in decreased abundance of sedoheptulose 7-phosphate, in Intestines (PMID 39288879)
